MHC class I
Organism: Homo sapiens
Source: UniProt family, family

Members (16):
- AZGP1, HFE, HLA-A, HLA-E, HLA-F, HLA-G, HLA-H, MICA, MICB, MR1, RAET1E, RAET1G, RAET1L, ULBP1, ULBP2, ULBP3